MNXR109153: 3alpha,11beta,21-trihydroxy-20-oxo-5beta-pregnan-18-al:NADP+ oxidoreductase (B-specific)

Reaction: 5beta-dihydroaldosterone (MNXM1108061) + H(+) (MNXM1) + NADPH (MNXM738702) = 3alpha,11beta,21-Trihydroxy-20-oxo-5beta-pregnan-18-al (MNXM5532) + NADP(+) (MNXM5)
Mass and charge balanced.
EC numbers: 1.1.1.50 (3alpha-hydroxysteroid 3-dehydrogenase (Si-specific))

The same reaction in each source database:
- KEGG R04836 (3alpha,11beta,21-trihydroxy-20-oxo-5beta-pregnan-18-al:NADP+ oxidoreductase (B-specific)): 3alpha,11beta,21-Trihydroxy-20-oxo-5beta-pregnan-18-al + NADP+ <=> 11beta,21-Dihydroxy-3,20-oxo-5beta-pregnan-18-al + NADPH + H+
- ModelSEED rxn03306 (3alpha,11beta,21-Trihydroxy-20-oxo-5beta-pregnan-18-al:NADP+ oxidoreductase (B-specific); 3alpha,11beta,21-Trihydroxy-20-oxo-5beta-pregnan-18-al:NADP+; R04836; oxidoreductase (B-specific)): NADP + 3alpha,11beta,21-Trihydroxy-20-oxo-5beta-pregnan-18-al = NADPH + H+ + 11beta,21-Dihydroxy-3,20-oxo-5beta-pregnan-18-al
